POU3F2: innate immunity interactions
Curated in InnateDB. Organism: Homo sapiens.

- CTNNB1 interacts with POU3F2 (transcriptional regulation; POU3F2 dna). chromatin immunoprecipitation assays, melanoma cell line, PMID 15024079
- CTNNB1 physically interacts with POU3F2 (physical interaction; POU3F2 dna). chromatin immunoprecipitation assays, melanoma cell line, PMID 17000761
- LEF1 physically interacts with POU3F2 (physical interaction; POU3F2 dna). chromatin immunoprecipitation assays, melanoma cell line, PMID 15024079